MNXR116827: RXN-11278.c

Reaction: acetyl-CoA + benzaldehyde = (S)-3-hydroxy-3-phenylpropanoyl-CoA
Mass and charge balanced.
Compounds:
- acetyl-CoA (MNXM1104266; chebi:57288), C23H34N7O17P3S, charge -4, SMILES CC(=O)SCCNC(=O)CCNC(=O)[C@H](O)C(C)(C)COP(=O)([O-])OP(=O)([O-])OC[C@H]1O[C@@H](N2C=NC3=C2N=CN=C3N)[C@H](O)[C@@H]1OP(=O)([O-])[O-]
- benzaldehyde (MNXM371; chebi:17169), C7H6O, charge 0, SMILES O=CC1=CC=CC=C1
- (S)-3-hydroxy-3-phenylpropanoyl-CoA (MNXM1363452; metacycM:CPD-513), C30H40N7O18P3S, charge -4, SMILES CC(C)(COP(=O)([O-])OP(=O)([O-])OC[C@H]1O[C@@H](N2C=NC3=C2N=CN=C3N)[C@H](O)[C@@H]1OP(=O)([O-])[O-])[C@@H](O)C(=O)NCCC(=O)NCCSC(=O)C[C@H](O)C1=CC=CC=C1

The same reaction in each source database:
- MetaCyc RXN-11278: (S)-3-hydroxy-3-phenylpropanoyl-CoA => benzaldehyde + acetyl-CoA
- ModelSEED rxn21603 (RXN-11278.c): Hydroxycinnamoyl-CoA = Acetyl-CoA + Benzaldehyde
